2R-3R-Dihydroflavonols (cpd36746) in ModelSEED biochemistry

formula C15H3O3R9, charge 0; SMILES *c1c(*)c(*)c([C@H]2Oc3c(*)c(*)c(*)c(*)c3C(=O)[C@@H]2O)c(*)c1*

Synonyms: (2R,3R)-dihydroflavonols; a (2R,3R)-dihydroflavonol

MetaCyc 2R-3R-Dihydroflavonols; ChEBI 138188

Formed in:
- O2 + 2-Oxoglutarate + 2S-Flavanones <=> CO2 + Succinate + 2R-3R-Dihydroflavonols (rxn41298)
- NADP + CPD-11512 <=> NADPH + H+ + 2R-3R-Dihydroflavonols (rxn48059)
Consumed in:
- O2 + 2-Oxoglutarate + 2R-3R-Dihydroflavonols <=> H2O + CO2 + Succinate + H+ + Flavonols (rxn41176)